Organism: Thermus thermophilus (strain ATCC BAA-163 / DSM 7039 / HB27)

Member: Phenylacetate-coenzyme A ligase, gene TT_C0602, UniProt Q72K16, EC 6.2.1.30
  2-phenylacetate + ATP + CoA = phenylacetyl-CoA + AMP + diphosphate [RHEA:20956] PMID:18414813
  Function: Catalyzes the activation of phenylacetic acid (PA) to phenylacetyl-CoA (PA-CoA). Involved in the phenylalanine metabolism.

Pathway: phenylacetate degradation (aromatic compound metabolism) in Thermus thermophilus (strain ATCC BAA-163 / DSM 7039 / HB27).
